One subsystem of iECDH1ME8569_1439, a genome-scale metabolic model of Escherichia coli DH1: 1 reaction.
The model file names no subsystems; reactions are grouped by the subsystem or pathway that their identifiers have in BiGG, VMH, KEGG or MetaCyc, so a group may be only a fragment of its pathway.

reaction | equation | compartment | EC | gene rule | PMID
Uricase | 2 H2O + O2 + Urate => Allantoin + CO2 + Hydrogen peroxide | cytosol | 1.7.3.3 | - | -

Subsystem: Nucleotides and nucleic acids